Curated chemical-gene interactions, Comparative Toxicogenomics Database (part 6 of 8)
Organism: Homo sapiens

- Vorinostat promotes the reaction [the compound results in decreased cell cycle], in Mammary Glands, Human, Cell Line, Tumor (PMID 20838997)
- Vorinostat promotes the reaction [the compound results in increased cell cycle], in Ovary, Cell Line, Tumor (PMID 19875160)
- (5-(2,4-bis((3S)-3-methylmorpholin-4-yl)pyrido(2,3-d)pyrimidin-7-yl)-2-methoxyphenyl)methanol inhibits the reaction [N-(4-(2-amino-3-chloropyridin-4-yloxy)-3-fluorophenyl)-4-ethoxy-1-(4-fluorophenyl)-2-oxo-1,2-dihydropyridine-3-carboxamide inhibits the reaction [the compound results in increased cell death]], in Breast, Cell Line, Tumor (PMID 24444656)
- Amifostine promotes the reaction [the compound results in increased cell death], in HCT116 Cells (PMID 12618886)
- bafilomycin A1 inhibits the reaction [fisetin promotes the reaction [the compound results in increased cell death]], in Lung, Cell Line, Tumor (PMID 26884726)
- bafilomycin A1 inhibits the reaction [the compound promotes the reaction [fisetin results in increased cell death]], in Lung, Cell Line, Tumor (PMID 26884726)
- bafilomycin A1 promotes the reaction [the compound results in increased cell death], in Lung, Cell Line, Tumor (PMID 26884726)
- benzyloxycarbonyltyrosyl-valyl-alanyl-aspartic acid fluoromethyl ketone inhibits the reaction [the compound results in increased cell death], in Nasopharynx, Cell Line, Tumor (PMID 31993881)
- [betulin results in increased susceptibility to the compound] which results in increased cell death, in A549 Cells (PMID 27447558)
- [fatostatin results in decreased susceptibility to the compound] which results in decreased cell death, in A549 Cells (PMID 27447558)
- fisetin promotes the reaction [the compound results in increased cell death], in Colon, Cell Line, Tumor (PMID 26884726)
- fisetin promotes the reaction [the compound results in increased cell death], in Lung, Cell Line, Tumor (PMID 26884726)
- gamma-Linolenic Acid promotes the reaction [the compound results in increased cell death], in Breast, Cell Line, Tumor (PMID 21063783)
- MAP2K7 protein promotes the reaction [the compound results in increased cell death], in Mammary Glands, Human, Tumor Cells, Cultured (PMID 16450001)
- [MARVELD1 protein results in increased susceptibility to the compound] which results in increased cell death, in A549 Cells (PMID 27447558)
- N-(4-(2-amino-3-chloropyridin-4-yloxy)-3-fluorophenyl)-4-ethoxy-1-(4-fluorophenyl)-2-oxo-1,2-dihydropyridine-3-carboxamide inhibits the reaction [the compound results in increased cell death], in Breast, Cell Line, Tumor (PMID 24444656)
- the compound promotes the reaction [fisetin results in increased cell death], in Colon, Cell Line, Tumor (PMID 26884726)
- the compound promotes the reaction [fisetin results in increased cell death], in Lung, Cell Line, Tumor (PMID 26884726)
- the compound promotes the reaction [Vinorelbine results in increased cell death], in Breast, Cell Line, Tumor (PMID 21063783)
- the compound results in increased cell death, in Urinary Bladder, Cell Line, Tumor (PMID 11458051)
- the compound results in increased cell death, in HCT116 Cells (PMID 12618886)
- the compound results in increased cell death, in Breast, Cell Line, Tumor (PMID 21063783, 24444656)
- the compound results in increased cell death, in Ovary, Cell Line, Tumor (PMID 11161848, 19386116, 9041188)
- the compound results in increased cell death, in Tumor Cells, Cultured (PMID 9766754)
- the compound results in increased cell death, in Thorax, Cell Line, Tumor (PMID 24518598)
- the compound results in increased cell death, in Lung, Cell Line, Tumor (PMID 24518598, 26884726)
- the compound results in increased cell death, in Colon, Cell Line, Tumor (PMID 26884726)
- the compound results in increased cell death, in HeLa Cells (PMID 24748653)
- the compound results in increased cell death, in Stomach, Cell Line, Tumor (PMID 27894855)
- the compound results in increased cell death, in Nasopharynx, Cell Line, Tumor (PMID 31993881)
- [the compound results in increased negative regulation of mitotic cell cycle] which results in increased cell death, in HCT116 Cells (PMID 27378817)
- Ritonavir promotes the reaction [the compound results in increased cell death], in Ovary, Cell Line, Tumor (PMID 19386116)
- TP53 inhibits the reaction [Amifostine promotes the reaction [the compound results in increased cell death]], in HCT116 Cells (PMID 12618886)
- the compound results in increased cell differentiation, in HT29 Cells (PMID 10413674)
- HIF1A protein affects the reaction [IL6 protein inhibits the reaction [the compound results in decreased cell growth]], in Breast, Cell Line, Tumor (PMID 29341321)
- IL6 protein inhibits the reaction [the compound results in decreased cell growth], in Breast, Cell Line, Tumor (PMID 29341321)
- the compound results in decreased cell growth, in HeLa Cells (PMID 28987329)
- the compound results in decreased cell growth, in Breast, Cell Line, Tumor (PMID 29341321)
- [MIR874 mRNA co-treated with the compound] results in increased cell migration, in Ovary, Cell Line, Tumor (PMID 30004169)
- the compound results in decreased cell migration, in Cell Line, Tumor (PMID 19661304)
- the compound results in decreased cell migration, in HeLa Cells (PMID 35569513)
- 3,3'-diindolylmethane promotes the reaction [the compound results in decreased cell population proliferation], in Breast, Cell Line, Tumor (PMID 16580691)
- ABCB1 protein inhibits the reaction [the compound results in decreased cell population proliferation], in 3T3 Cells (PMID 25268938)
- Diethylhexyl Phthalate inhibits the reaction [[the compound affects regulation of cellular response to drug] which results in decreased cell population proliferation], in MCF-7 Cells (PMID 34801851)
- Diethylhexyl Phthalate inhibits the reaction [[the compound affects regulation of cellular response to drug] which results in decreased cell population proliferation], in MDA-MB-231 Cells (PMID 34801851)
- FGF2 protein affects the reaction [the compound results in decreased cell population proliferation] (PMID 16741658)
- Luteolin promotes the reaction [the compound results in decreased cell population proliferation], in Breast, Cell Line, Tumor (PMID 24525192)
- MIR874 mRNA promotes the reaction [the compound results in decreased cell population proliferation], in Ovary, Cell Line, Tumor (PMID 30004169)
- multi-kinase inhibitor 108600 inhibits the reaction [the compound results in decreased cell population proliferation], in Breast, Cell Line, Tumor (PMID 34344863)
- the compound affects cell population proliferation, in Ovary, Cell Line, Tumor (PMID 21278246)
- [the compound affects regulation of cellular response to drug] which results in decreased cell population proliferation, in MCF-7 Cells (PMID 34801851)
- [the compound affects regulation of cellular response to drug] which results in decreased cell population proliferation, in MDA-MB-231 Cells (PMID 34801851)
- [the compound co-treated with Gemcitabine] results in decreased cell population proliferation, in Urinary Bladder, Cell Line, Tumor (PMID 14981929)
- [the compound co-treated with Metformin] results in decreased cell population proliferation, in HL-60 Cells (PMID 29309887)
- the compound promotes the reaction [cacalol results in decreased cell population proliferation] (PMID 20665104)
- the compound promotes the reaction [Luteolin results in decreased cell population proliferation], in Breast, Cell Line, Tumor (PMID 24525192)
- the compound promotes the reaction [palbociclib results in decreased cell population proliferation], in Ovary, Cell Line, Tumor (PMID 21278246)
- the compound results in decreased cell population proliferation, in Urinary Bladder, Cell Line, Tumor (PMID 14981929)
- the compound results in decreased cell population proliferation, in Epithelial Cells, Cell Line, Tumor (PMID 18840529)
- the compound results in decreased cell population proliferation, in Hepatocytes, Cell Line, Tumor (PMID 19664330)
- the compound results in decreased cell population proliferation, in Aorta, Endothelial Cells, Cells, Cultured (PMID 19815708)
- the compound results in decreased cell population proliferation, in Prostate, Cell Line, Tumor (PMID 10881025, 15492279, 19694375)
- the compound results in decreased cell population proliferation, in Mammary Glands, Human, Tumor Cells, Cultured (PMID 16450001)
- the compound results in decreased cell population proliferation, in Osteoblasts, Cell Line, Tumor (PMID 10502406)
- the compound results in decreased cell population proliferation, in Tumor Cells, Cultured (PMID 10861090, 18521433)
- the compound results in decreased cell population proliferation, in Skin, Tumor Cells, Cultured (PMID 12213288)
- the compound results in decreased cell population proliferation, in Cell Line, Tumor (PMID 11774260, 15728126)
- the compound results in decreased cell population proliferation, in Stomach, Cell Line, Tumor (PMID 12632493)
- the compound results in decreased cell population proliferation, in HL-60 Cells (PMID 15000894, 15907983, 29309887)
- the compound results in decreased cell population proliferation, in Cervix Uteri, Cell Line, Tumor (PMID 15907983)
- the compound results in decreased cell population proliferation, in Liver, Cell Line, Tumor (PMID 16027087)
- the compound results in decreased cell population proliferation, in Breast, Cell Line, Tumor (PMID 16580691, 24525192, 30300626)
- the compound results in decreased cell population proliferation (PMID 16741658)
- the compound results in decreased cell population proliferation, in Uterus, Cell Line, Tumor (PMID 21812421)
- the compound results in decreased cell population proliferation, in Prostate, Cell Line, Transformed (PMID 27769712)
- the compound results in decreased cell population proliferation, in Ovary, Cell Line, Tumor (PMID 30004169)
- the compound results in decreased cell population proliferation, in MCF-7 Cells (PMID 30300626)
- the compound results in decreased cell population proliferation, in PC-3 Cells (PMID 37167442)
- [palbociclib co-treated with the compound] results in decreased cell population proliferation, in Ovary, Cell Line, Tumor (PMID 21278246)
- palbociclib inhibits the reaction [the compound affects cell population proliferation], in Ovary, Cell Line, Tumor (PMID 21278246)
- propiconazole inhibits the reaction [ABCB1 protein inhibits the reaction [the compound results in decreased cell population proliferation]], in 3T3 Cells (PMID 25268938)
- [Sirolimus co-treated with the compound] results in decreased cell population proliferation, in Stomach, Cell Line, Tumor (PMID 19764996)
- Sirolimus promotes the reaction [the compound results in decreased cell population proliferation], in Prostate, Cell Line, Tumor (PMID 27769712)
- [temsirolimus co-treated with the compound] results in decreased cell population proliferation, in Prostate, Cell Line, Tumor (PMID 19694375)
- [temsirolimus co-treated with the compound] results in decreased cell population proliferation, in Stomach, Cell Line, Tumor (PMID 19764996)
- tipifarnib promotes the reaction [the compound results in decreased cell population proliferation], in Cell Line, Tumor (PMID 15728126)
- TP53 protein affects the reaction [the compound results in decreased cell population proliferation], in Cell Line, Tumor (PMID 11774260)
- TYMP mutant form promotes the reaction [the compound results in decreased cell population proliferation], in Prostate, Cell Line, Tumor (PMID 15492279)
- valspodar inhibits the reaction [ABCB1 protein inhibits the reaction [the compound results in decreased cell population proliferation]], in 3T3 Cells (PMID 25268938)
- isoliensinine promotes the reaction [[the compound affects cellular calcium ion homeostasis] which results in increased abundance of Calcium], in Intestine, Large, Cell Line, Tumor (PMID 37424111)
- the compound affects cellular calcium ion homeostasis, in Intestine, Large, Cell Line, Tumor (PMID 37424111)
- [the compound affects cellular calcium ion homeostasis] which results in increased abundance of Calcium, in Intestine, Large, Cell Line, Tumor (PMID 37424111)
- the compound promotes the reaction [[isoliensinine affects cellular calcium ion homeostasis] which results in increased abundance of Calcium], in Intestine, Large, Cell Line, Tumor (PMID 37424111)
- 2-(4-morpholinyl)-8-phenyl-4H-1-benzopyran-4-one inhibits the reaction [N-(oxo-5,6-dihydrophenanthridin-2-yl)-N,N-dimethylacetamide hydrochloride inhibits the reaction [the compound results in decreased cellular metabolic process]], in Urinary Bladder, Cell Line, Tumor (PMID 19426673)
- 2-(4-morpholinyl)-8-phenyl-4H-1-benzopyran-4-one inhibits the reaction [N-(oxo-5,6-dihydrophenanthridin-2-yl)-N,N-dimethylacetamide hydrochloride inhibits the reaction [the compound results in decreased cellular metabolic process]], in HeLa Cells (PMID 19426673)
- 5233705 compound inhibits the reaction [N-(oxo-5,6-dihydrophenanthridin-2-yl)-N,N-dimethylacetamide hydrochloride inhibits the reaction [the compound results in decreased cellular metabolic process]], in Urinary Bladder, Cell Line, Tumor (PMID 19426673)
- 5233705 compound inhibits the reaction [N-(oxo-5,6-dihydrophenanthridin-2-yl)-N,N-dimethylacetamide hydrochloride inhibits the reaction [the compound results in decreased cellular metabolic process]], in HeLa Cells (PMID 19426673)
- 5-(3,4,5-trimethoxybenzoyl)-4-methyl-2-(p-tolyl)imidazole promotes the reaction [the compound results in decreased cellular metabolic process], in Caco-2 Cells (PMID 31682804)
- [5-(3,4,5-trimethoxybenzoyl)-4-methyl-2-(p-tolyl)imidazole results in increased susceptibility to the compound] which results in decreased cellular metabolic process, in Caco-2 Cells (PMID 31682804)
- [5,7-dihydroxy-6-methoxy-2-phenylchromen-4-one results in increased susceptibility to the compound] which results in decreased cellular metabolic process, in Breast, Cell Line, Tumor (PMID 30790579)
- brusatol promotes the reaction [the compound results in decreased cellular metabolic process], in Lung, Cell Line, Tumor (PMID 33465425)
- [butylbenzyl phthalate co-treated with the compound] results in decreased cellular metabolic process, in MCF-7 Cells (PMID 27129165)
- [butylbenzyl phthalate co-treated with the compound] results in decreased cellular metabolic process, in MCF-7 Cells, Side-Population Cells (PMID 27129165)
- [[Calcitriol co-treated with Curcumin] results in increased susceptibility to the compound] promotes the reaction [the compound results in decreased cellular metabolic process], in MCF-7 Cells (PMID 31628941)
- [Calcitriol results in increased susceptibility to the compound] promotes the reaction [the compound results in decreased cellular metabolic process], in MCF-7 Cells (PMID 31628941)
- [Cannabidiol co-treated with the compound] promotes the reaction [[Oxygen co-treated with Ozone] results in decreased cellular metabolic process], in Pancreatic Ducts, Cell Line, Tumor (PMID 32992648)
- Cannabidiol promotes the reaction [the compound results in decreased cellular metabolic process], in Epithelial Cells, Cell Line, Tumor (PMID 33244087)
- Cannabidiol promotes the reaction [the compound results in decreased cellular metabolic process], in Pancreatic Ducts, Cell Line, Tumor (PMID 32992648)
- Cholestanols promotes the reaction [the compound results in decreased cellular metabolic process], in HeLa Cells (PMID 33422634)
- [Curcumin results in increased susceptibility to the compound] promotes the reaction [the compound results in decreased cellular metabolic process], in MCF-7 Cells (PMID 31628941)
- [Cyclosporine results in increased susceptibility to the compound] which results in decreased cellular metabolic process, in Ovary, Cell Line, Tumor (PMID 34856211)
- FV-429 compound inhibits the reaction [Oxygen deficiency inhibits the reaction [the compound results in decreased cellular metabolic process]], in A549 Cells (PMID 34648812)
- FV-429 compound inhibits the reaction [Oxygen deficiency inhibits the reaction [the compound results in decreased cellular metabolic process]], in Lung, Cell Line, Tumor (PMID 34648812)
- Glucosides promotes the reaction [the compound results in decreased cellular metabolic process], in HeLa Cells (PMID 33422634)
- HIF1A protein affects the reaction [Oxygen deficiency inhibits the reaction [the compound results in decreased cellular metabolic process]], in A549 Cells (PMID 34648812)
- HIF1A protein affects the reaction [Oxygen deficiency inhibits the reaction [the compound results in decreased cellular metabolic process]], in Lung, Cell Line, Tumor (PMID 34648812)
- isoliensinine promotes the reaction [the compound results in decreased cellular metabolic process], in Intestine, Large, Cell Line, Tumor (PMID 37424111)
- MIAT affects the reaction [TAF1 protein affects the reaction [the compound results in decreased cellular metabolic process]], in Esophagus, Cell Line, Tumor (PMID 37132394)
- MIAT inhibits the reaction [the compound results in decreased cellular metabolic process], in Esophagus, Cell Line, Tumor (PMID 37132394)
- [MIAT results in decreased susceptibility to the compound] which results in increased cellular metabolic process, in Esophagus, Cell Line, Tumor (PMID 37132394)
- N-methyl-delta-3,3-dihydroindole-2,2 diketone promotes the reaction [the compound results in decreased cellular metabolic process], in Prostate, Cell Line, Tumor (PMID 21606178)
- N-(oxo-5,6-dihydrophenanthridin-2-yl)-N,N-dimethylacetamide hydrochloride inhibits the reaction [the compound results in decreased cellular metabolic process], in Urinary Bladder, Cell Line, Tumor (PMID 19426673)
- N-(oxo-5,6-dihydrophenanthridin-2-yl)-N,N-dimethylacetamide hydrochloride inhibits the reaction [the compound results in decreased cellular metabolic process], in HeLa Cells (PMID 19426673)
- N-(oxo-5,6-dihydrophenanthridin-2-yl)-N,N-dimethylacetamide hydrochloride inhibits the reaction [Verapamil promotes the reaction [the compound results in decreased cellular metabolic process]], in Urinary Bladder, Cell Line, Tumor (PMID 19426673)
- N-(oxo-5,6-dihydrophenanthridin-2-yl)-N,N-dimethylacetamide hydrochloride inhibits the reaction [Verapamil promotes the reaction [the compound results in decreased cellular metabolic process]], in HeLa Cells (PMID 19426673)
- [N-(oxo-5,6-dihydrophenanthridin-2-yl)-N,N-dimethylacetamide hydrochloride results in increased susceptibility to the compound] which results in decreased cellular metabolic process, in Endometrium, Cell Line, Tumor (PMID 28454476)
- [oridonin analog results in increased susceptibility to the compound] which results in decreased cellular metabolic process, in Ovary, Cell Line, Tumor (PMID 31594861)
- Oxygen deficiency inhibits the reaction [the compound results in decreased cellular metabolic process], in A549 Cells (PMID 34648812)
- Oxygen deficiency inhibits the reaction [the compound results in decreased cellular metabolic process], in Lung, Cell Line, Tumor (PMID 34648812)
- the compound affects cellular metabolic process, in Retinal Pigment Epithelium, Cell Line, Transformed (PMID 27378817)
- [the compound co-treated with Cannabidiol] results in decreased cellular metabolic process, in Endometrium, Cell Line, Tumor (PMID 32751388)
- the compound promotes the reaction [brusatol results in decreased cellular metabolic process], in Lung, Cell Line, Tumor (PMID 33465425)
- the compound promotes the reaction [Cannabidiol promotes the reaction [[Oxygen co-treated with Ozone] results in decreased cellular metabolic process]], in Pancreatic Ducts, Cell Line, Tumor (PMID 32992648)
- the compound promotes the reaction [Cholestanols results in decreased cellular metabolic process], in HeLa Cells (PMID 33422634)
- the compound promotes the reaction [Disulfiram results in decreased cellular metabolic process], in MCF-7 Cells (PMID 34182011)
- the compound promotes the reaction [Disulfiram results in decreased cellular metabolic process], in Breast, Cell Line, Tumor (PMID 34182011)
- the compound promotes the reaction [Glucosides results in decreased cellular metabolic process], in HeLa Cells (PMID 33422634)
- the compound promotes the reaction [isoliensinine results in decreased cellular metabolic process], in Intestine, Large, Cell Line, Tumor (PMID 37424111)
- the compound results in decreased cellular metabolic process, in Urinary Bladder, Cell Line, Tumor (PMID 19426673)
- the compound results in decreased cellular metabolic process, in HeLa Cells (PMID 19426673, 33422634, 35569513)
- the compound results in decreased cellular metabolic process, in MCF-7 Cells (PMID 26701723, 27129165, 31628941)
- the compound results in decreased cellular metabolic process, in Caco-2 Cells (PMID 31682804)
- the compound results in decreased cellular metabolic process, in Lung, Cell Line, Tumor (PMID 33465425, 34648812)
- the compound results in decreased cellular metabolic process, in A549 Cells (PMID 33465425, 34648812)
- the compound results in decreased cellular metabolic process, in HCT116 Cells (PMID 33974899)
- the compound results in decreased cellular metabolic process, in Epithelial Cells, Cell Line, Tumor (PMID 33244087)
- the compound results in decreased cellular metabolic process, in Pancreatic Ducts, Cell Line, Tumor (PMID 32992648)
- the compound results in decreased cellular metabolic process, in Cervix Uteri, Cell Line, Tumor (PMID 35569513)
- the compound results in decreased cellular metabolic process, in Intestine, Large, Cell Line, Tumor (PMID 37424111)
- the compound results in decreased cellular metabolic process, in Esophagus, Cell Line, Tumor (PMID 37132394)
- the compound results in decreased cellular metabolic process, in Neurons, Cell Line, Tumor (PMID 38437959)
- the compound results in decreased cellular metabolic process, in MCF-7 Cells, Side-Population Cells (PMID 27129165)
- polyphyllin VII promotes the reaction [the compound results in decreased cellular metabolic process], in MCF-7 Cells (PMID 26701723)
- [polyphyllin VII results in increased susceptibility to the compound] which results in decreased cellular metabolic process, in MCF-7 Cells (PMID 26701723)
- [sciadopitysin results in increased susceptibility to the compound] which results in decreased cellular metabolic process, in Breast, Cell Line, Tumor (PMID 30790579)
- [sinensetin analog results in increased susceptibility to the compound] which results in decreased cellular metabolic process, in Breast, Cell Line, Tumor (PMID 30790579)
- [sinensetin results in increased susceptibility to the compound] which results in decreased cellular metabolic process, in Breast, Cell Line, Tumor (PMID 30790579)
- TAF1 protein affects the reaction [the compound results in decreased cellular metabolic process], in Esophagus, Cell Line, Tumor (PMID 37132394)
- [tangeretin results in increased susceptibility to the compound] which results in decreased cellular metabolic process, in Breast, Cell Line, Tumor (PMID 30790579)
- Ursolic Acid inhibits the reaction [the compound results in decreased cellular metabolic process], in Neurons, Cell Line, Tumor (PMID 38437959)
- Verapamil promotes the reaction [the compound results in decreased cellular metabolic process], in Urinary Bladder, Cell Line, Tumor (PMID 19426673)
- Verapamil promotes the reaction [the compound results in decreased cellular metabolic process], in HeLa Cells (PMID 19426673)
- [Verapamil results in increased susceptibility to the compound] which results in decreased cellular metabolic process, in Breast, Cell Line, Tumor (PMID 30790579)
- [voacamine results in increased susceptibility to the compound] which results in decreased cellular metabolic process, in Ovary, Cell Line, Tumor (PMID 34856211)
- ZH-2 compound promotes the reaction [the compound results in decreased cellular metabolic process], in MCF-7 Cells (PMID 26701723)
- [ZH-2 compound results in increased susceptibility to the compound] which results in decreased cellular metabolic process, in MCF-7 Cells (PMID 26701723)
- the compound results in increased cellular response to DNA damage stimulus, in HeLa Cells (PMID 28987329)
- the compound results in increased cellular response to DNA damage stimulus, in Stomach, Cell Line, Tumor (PMID 31207347)
- the compound results in increased cellular response to DNA damage stimulus, in Blood, Lymphocytes (PMID 31207347)
- the compound results in increased cellular response to xenobiotic stimulus, in Ovary, Epithelial Cells, Cell Line, Tumor (PMID 28811376)
- [the compound results in increased cellular response to xenobiotic stimulus] which results in increased susceptibility to Ivermectin, in Ovary, Epithelial Cells, Cell Line, Tumor (PMID 28811376)
- the compound results in increased cellular senescence, in Umbilical Veins, Endothelial Cells, Cells, Cultured (PMID 19520256)
- fisetin promotes the reaction [the compound affects chromosome segregation], in Lung, Cell Line, Tumor (PMID 26884726)
- the compound affects chromosome segregation, in Lung, Cell Line, Tumor (PMID 26884726)
- Cholestanols promotes the reaction [the compound results in increased cysteine-type endopeptidase activity], in HeLa Cells (PMID 33422634)
- Glucosides promotes the reaction [the compound results in increased cysteine-type endopeptidase activity], in HeLa Cells (PMID 33422634)
- the compound promotes the reaction [Cholestanols results in increased cysteine-type endopeptidase activity], in HeLa Cells (PMID 33422634)
- the compound promotes the reaction [Glucosides results in increased cysteine-type endopeptidase activity], in HeLa Cells (PMID 33422634)
- the compound results in increased cysteine-type endopeptidase activity, in HCT116 Cells (PMID 27378817)
- the compound results in increased cysteine-type endopeptidase activity, in HeLa Cells (PMID 33422634)
- fisetin promotes the reaction [the compound affects cytokinesis], in Lung, Cell Line, Tumor (PMID 26884726)
- the compound affects cytokinesis, in Lung, Cell Line, Tumor (PMID 26884726)
- the compound affects cytoplasmic microtubule organization, in Melanocytes, Cell Line, Tumor (PMID 34654991)
- the compound results in increased DNA amplification, in Stomach, Cell Line, Tumor (PMID 31207347)
- [the compound results in increased DNA amplification] which results in increased abundance of MYC gene, in Stomach, Cell Line, Tumor (PMID 31207347)
- [FV-429 compound co-treated with the compound] inhibits the reaction [[Oxygen deficiency affects fatty acid metabolic process] which results in increased abundance of Fatty Acids, Nonesterified], in A549 Cells (PMID 34648812)
- [FV-429 compound co-treated with the compound] inhibits the reaction [[Oxygen deficiency affects fatty acid metabolic process] which results in increased abundance of Fatty Acids, Nonesterified], in Lung, Cell Line, Tumor (PMID 34648812)
- [[the compound co-treated with Oxygen deficiency] affects fatty acid metabolic process] which results in increased abundance of Fatty Acids, Nonesterified, in Lung, Cell Line, Tumor (PMID 34648812)
- Cholestanols promotes the reaction [[the compound results in increased negative regulation of mitotic cell cycle] which affects G0 to G1 transition], in HeLa Cells (PMID 33422634)
- [[Gallic Acid co-treated with the compound] results in increased negative regulation of mitotic cell cycle] which results in increased G0 to G1 transition, in MCF-7 Cells (PMID 33002289)
- Glucosides promotes the reaction [[the compound results in increased negative regulation of mitotic cell cycle] which affects G0 to G1 transition], in HeLa Cells (PMID 33422634)
- [the compound affects mitotic cell cycle process] which results in decreased G0 to G1 transition, in HeLa Cells (PMID 35569513)
- the compound promotes the reaction [[Cholestanols results in increased negative regulation of mitotic cell cycle] which affects G0 to G1 transition], in HeLa Cells (PMID 33422634)
- the compound promotes the reaction [[Glucosides results in increased negative regulation of mitotic cell cycle] which affects G0 to G1 transition], in HeLa Cells (PMID 33422634)
- [the compound results in increased negative regulation of mitotic cell cycle] which affects G0 to G1 transition, in HeLa Cells (PMID 33422634)
- [[voacamine co-treated with the compound] affects mitotic cell cycle process] which results in increased G0 to G1 transition, in Ovary, Cell Line, Tumor (PMID 34856211)
- FV-429 compound inhibits the reaction [Oxygen deficiency inhibits the reaction [[the compound affects mitotic cell cycle process] which results in increased G2/M transition of mitotic cell cycle]], in A549 Cells (PMID 34648812)
- FV-429 compound inhibits the reaction [Oxygen deficiency inhibits the reaction [[the compound affects mitotic cell cycle process] which results in increased G2/M transition of mitotic cell cycle]], in Lung, Cell Line, Tumor (PMID 34648812)
- [[Gallic Acid co-treated with the compound] results in increased negative regulation of mitotic cell cycle] which results in increased G2/M transition of mitotic cell cycle, in MCF-7 Cells (PMID 33002289)
- HIF1A protein affects the reaction [[the compound affects mitotic cell cycle process] which results in increased G2/M transition of mitotic cell cycle], in A549 Cells (PMID 34648812)
- HIF1A protein affects the reaction [[the compound affects mitotic cell cycle process] which results in increased G2/M transition of mitotic cell cycle], in Lung, Cell Line, Tumor (PMID 34648812)

Compound: Paclitaxel (MeSH D017239)
